Organism: Homo sapiens
Source: CollecTRI2 (part 1 of 2)
Regulator class: candidate transcription cofactor
Content: signed links from curated resources and from text mining of abstracts (ExTRI2); counts in brackets are statements of an increase or a decrease

Activated targets (304):
- TBC1D4: ExTRI2 (6 up, 0 down); PMID 27379837, 26822091, 35502572, 20031621, 26359241, 37194385, 25861013, 32020870
- ACE: ExTRI2 (2 up, 0 down); PMID 21116821
- APPL1: ExTRI2 (2 up, 0 down); PMID 29406784, 25164368
- ANXA3: ExTRI2 (4 up, 1 down); PMID 31401495, 36078054, 35281931, 36804762, 33545342, 33781829, 37086572
- ATG12: ExTRI2; PMID 17651460
- IRF4: ExTRI2; PMID 24627105
- BMP6: ExTRI2; PMID 31966708
- KEAP1: ExTRI2; PMID 32863217
- ALPP: ExTRI2; PMID 21678424
- ATP2A2: ExTRI2; PMID 24876362, 31237455
- UCP1: ExTRI2 (7 up, 1 down); PMID 31781938, 36840853, 35642460, 30654939, 33971987, 33831691, 35966581, 37614130
- PRKAA1: ExTRI2 (4 up, 2 down); PMID 32492936, 31602228, 17327449, 30636376, 26669206, 32393385, 22760787
- TJP1: ExTRI2 (2 up, 0 down); PMID 37269551, 37218365, 34504620
- SOX9: ExTRI2; PMID 25497570
- SLC16A3: ExTRI2 (8 up, 3 down); PMID 21070787, 26521871, 34052758, 23886299, 17909267
- SIRT1: ExTRI2 (27 up, 2 down); PMID 21431325, 32792951, 31105592, 23461657, 33781829, 29393425, 34817332, 25047736 and 23 more
- FGF1: ExTRI2; PMID 32037512
- MYOG: ExTRI2 (2 up, 0 down); PMID 24686086, 24043309
- EEF2K (eukaryotic elongation factor 2 kinase): ExTRI2 (7 up, 1 down); PMID 15159410, 25700642, 17957382, 31288004, 22669845, 32565934, 37068230, 25047940 and 2 more
- NPY: ExTRI2 (16 up, 2 down); PMID 17023531, 24693963, 15616011, 18535107, 22344733, 17095593, 28191524, 28263818 and 10 more
- BTN2A1: ExTRI2 (2 up, 0 down); PMID 37648854
- INSRR: ExTRI2; PMID 16052330
- IRS1: ExTRI2; PMID 33582189, 33349852, 22906703
- CASP3: ExTRI2 (6 up, 3 down); PMID 29663499, 31423743, 26826296, 33041769, 28499802, 20082303, 20842535, 37338793 and 1 more
- CD59: ExTRI2; PMID 24047401
- RGN: ExTRI2 (2 up, 0 down); PMID 37940580
- ABCA1: ExTRI2 (6 up, 0 down); PMID 35981705, 36505232, 34307343, 38139111
- DMP1: ExTRI2; PMID 33277707
- ETS1: ExTRI2; PMID 33173986
- HPSE2: ExTRI2; PMID 34343822
- SOX6: ExTRI2; PMID 25497570
- RETN: ExTRI2; PMID 32298659, 23867317
- COL2A1: ExTRI2; PMID 25497570
- FOXO3: ExTRI2 (25 up, 1 down); PMID 26342801, 27181414, 32798974, 28499802, 20190568, 31232696, 26397839, 25721362 and 20 more
- CAT (catalase): ExTRI2 (5 up, 0 down); PMID 29286118, 27661104, 27177932, 33296068, 30244170
- USP51: ExTRI2; PMID 31817696
- PC: ExTRI2; PMID 32092215
- SESN3: ExTRI2; PMID 30048751
- NR1I3: ExTRI2 (2 up, 0 down); PMID 17032173, 22815988
- UCP2: ExTRI2 (17 up, 1 down); PMID 19304759, 18835932, 26642043, 22760787, 21340583, 21980456, 21708225, 23575945 and 7 more
- PCP4: ExTRI2; PMID 31938214
- INSIG1: ExTRI2; PMID 35192189
- MAP1LC3A: ExTRI2 (11 up, 3 down); PMID 30695051, 31746323, 30514289, 30775803, 36680375, 32705218, 30180452, 31423743 and 8 more
- PNPLA2: ExTRI2 (2 up, 0 down); PMID 38038968, 19050316, 37513513, 32542253
- ATG5: ExTRI2 (4 up, 0 down); PMID 29019932, 24965408, 26847932, 36311361
- MYH11: ExTRI2; PMID 27439892
- DCTN6: ExTRI2 (12 up, 2 down); PMID 26287402, 27638620, 31581911, 27600020, 21980125, 28230855, 27258250
- PFKFB3: ExTRI2 (12 up, 0 down); PMID 36359211, 22741040, 31862780, 37356282, 12417335, 18039179, 32155663, 12392881 and 4 more
- RPS6KB2: ExTRI2; PMID 32211535
- PFKM: ExTRI2; PMID 36359211
- AMBRA1: ExTRI2; PMID 29274721
- NEDD4L: ExTRI2; PMID 22682960
- PTEN: ExTRI2 (4 up, 1 down); PMID 22898050, 29559312, 32211535
- SLC2A1: ExTRI2 (8 up, 3 down); PMID 36359211, 34052758, 19638510, 11903059, 36430717, 22953992, 21329651, 23453806 and 5 more
- ADIPOR2: ExTRI2; PMID 35651050
- GPLD1: ExTRI2 (2 up, 0 down); PMID 20231899, 23895284
- TNFRSF11B: ExTRI2 (2 up, 0 down); PMID 33797562, 31966708
- PRDM16: ExTRI2; PMID 35642460, 33561654, 30654939
- IKBKB: ExTRI2; PMID 32211535
- SHH: ExTRI2; PMID 30360486
- PRRT2: ExTRI2; PMID 30966772
- SIRT4: ExTRI2; PMID 36228369
- PPM1E: ExTRI2; PMID 27793001
- PRDX5: ExTRI2 (2 up, 0 down); PMID 29753072
- PPARGC1A (PPARG coactivator 1 alpha): ExTRI2 (44 up, 1 down); PMID 20438809, 25445048, 26239887, 18974883, 23515531, 31781938, 16902066, 25940958 and 45 more
- NOS3: ExTRI2 (52 up, 4 down); PMID 20129920, 29626503, 28587104, 33232606, 22230897, 23876340, 25550773, 23228943 and 48 more
- CYP1B1: ExTRI2 (5 up, 0 down); PMID 24419232, 32779484, 36842296
- ATM: ExTRI2 (7 up, 1 down); PMID 34973534, 29284117, 37629008, 22607554, 22225791, 30571927
- CXCL3: ExTRI2 (2 up, 0 down); PMID 21376115, 25503516
- ASNS: ExTRI2; PMID 34515223
- MAVS (mitochondrial antiviral signaling protein): ExTRI2 (2 up, 0 down); PMID 31767975
- DAPK2 (death associated protein kinase 2): ExTRI2 (2 up, 0 down); PMID 34929562, 30167079
- GADD45A: ExTRI2 (2 up, 0 down); PMID 36108716, 36379357, 25721362
- C1QBP: ExTRI2; PMID 25216752
- CREB1: ExTRI2 (2 up, 0 down); PMID 18063805, 24518543, 30459620, 18086876, 14511678
- SLC2A4: ExTRI2 (58 up, 6 down); PMID 11509493, 11509501, 31551792, 16954334, 18184930, 16770359, 18435282, 10710405 and 53 more
- KDM2A: ExTRI2 (5 up, 0 down); PMID 31822720, 35053178, 33050392, 26416883
- EPHA2: ExTRI2; PMID 34330813
- BMAL1: ExTRI2; PMID 32572457
- PRKAG1: ExTRI2; PMID 32211535
- SPARC: ExTRI2 (2 up, 0 down); PMID 28463901
- IFI16: ExTRI2 (2 up, 0 down); PMID 29286156
- ISG15: ExTRI2; PMID 32086387
- CFL1: ExTRI2 (2 up, 0 down); PMID 37059490
- PRL: ExTRI2; PMID 30718434
- BGLAP: ExTRI2 (2 up, 2 down); PMID 36215814, 28966224, 21678424
- CLDN1: ExTRI2; PMID 34689705
- ANPEP: ExTRI2; PMID 28952262
- STK11: ExTRI2 (6 up, 2 down); PMID 27181414, 32634329, 31678999, 18669938, 22546364, 21910986, 16613876, 26212320 and 2 more
- MAPK3: ExTRI2; PMID 34967205
- EGFR: ExTRI2 (2 up, 1 down); PMID 37629008, 20082303, 26143491
- BCL2L11: ExTRI2 (6 up, 0 down); PMID 26373689, 20351066, 20712420, 28499802, 35530161, 25721362
- PPP1R15A (protein phosphatase 1 regulatory subunit 15A): ExTRI2; PMID 37664919
- GSK3B: ExTRI2 (4 up, 2 down); PMID 35988428, 16283248, 29088824, 30478674, 27511913
- ACE2: ExTRI2 (5 up, 0 down); PMID 32169277, 29570986, 36414029, 34057870, 32755395
- KCNJ11: ExTRI2 (2 up, 0 down); PMID 21888913, 19357830, 19720793
- ABCG1: ExTRI2 (3 up, 0 down); PMID 20395595, 35981705
- IGFBP2 (insulin like growth factor binding protein 2): ExTRI2 (2 up, 0 down); PMID 27009398
- METTL3: ExTRI2; PMID 35359726
- SLC1A5: ExTRI2 (2 up, 0 down); PMID 32863227, 29453360
- BSG (basigin (Ok blood group)): ExTRI2; PMID 30015874
- CCNA2: ExTRI2; PMID 16831604
- ABCC9: ExTRI2; PMID 28121062
- PAK2: ExTRI2 (4 up, 0 down); PMID 22137581, 31274839, 31706798
- PDIA3: ExTRI2 (2 up, 0 down); PMID 36817353
- FOXO1 (forkhead box O1): ExTRI2 (9 up, 2 down); PMID 26342801, 32798974, 33049085, 21097394, 31308176, 32542253, 35135451, 30119211 and 3 more
- MSTN: ExTRI2 (4 up, 0 down); PMID 26342801, 34725961
- SAT1: ExTRI2 (3 up, 0 down); PMID 18062919
- EGR1: ExTRI2 (2 up, 0 down); PMID 35229695
- BHLHE41: ExTRI2; PMID 23107691
- HPSE: ExTRI2; PMID 34504620
- BAX: ExTRI2 (7 up, 2 down); PMID 26373689, 20880848, 24553147, 23946693, 17584647, 29449563, 25721362, 28244615 and 3 more
- KCNN3: ExTRI2 (3 up, 0 down); PMID 33186592
- UCP3: ExTRI2 (6 up, 0 down); PMID 10950831, 11509493, 23698161, 12813156, 28675237, 12388122, 22209003, 11322761
- LAMP1: ExTRI2; PMID 29209172, 29274721
- TXN: ExTRI2 (6 up, 1 down); PMID 19592618, 21750018, 32429302, 24378334, 23108012
- GCLC: ExTRI2; PMID 33065254
- MMP2: ExTRI2 (10 up, 3 down); PMID 22561688, 24047437, 25404641, 29122080, 28179583, 28339020, 30116150, 29505302
- CASR: ExTRI2; PMID 26159880
- NFE2L2: ExTRI2 (30 up, 1 down); PMID 30709405, 28128361, 38041787, 34926469, 35988428, 31353730, 33204402, 32940670 and 24 more
- PYGL (glycogen phosphorylase L): ExTRI2 (2 up, 0 down); PMID 30629946, 12626360, 10498852
- MAPK14: ExTRI2 (7 up, 1 down); PMID 17709097, 26019302, 11903059, 29393425, 24859235, 17765884, 34040433, 17172269 and 2 more
- CYP4F2: ExTRI2 (6 up, 0 down); PMID 21205922
- PPIG: ExTRI2; PMID 18787075
- ATP6V0D2: ExTRI2; PMID 32409581
- ABCB11: ExTRI2; PMID 21195340
- TBC1D1: ExTRI2; PMID 30135087, 19208911, 20837646, 26822091
- PDP1: ExTRI2 (2 up, 0 down); PMID 33336150, 24135141
- UGT1A1: ExTRI2; PMID 9305909
- FABP6: ExTRI2; PMID 25710409
- PINK1: ExTRI2; PMID 37914286
- PDE4B: ExTRI2 (3 up, 0 down); PMID 26952277, 30065033
- AGRP: ExTRI2 (8 up, 0 down); PMID 22344733, 18535107, 21925311, 20335227, 25624461, 17671657
- PDX1: ExTRI2 (3 up, 0 down); PMID 20644547
- KCNJ10: ExTRI2; PMID 32572457
- ATG7: ExTRI2 (2 up, 0 down); PMID 24965408, 32910538
- MFN2: ExTRI2 (2 up, 0 down); PMID 37253410, 33195281
- NQO1: ExTRI2 (2 up, 0 down); PMID 36227279, 33065254
- LPL: ExTRI2 (15 up, 1 down); PMID 19570550, 17942824, 22520230, 20153488, 31387185, 15687106, 15328075, 20693566 and 2 more
- TSC2: ExTRI2 (5 up, 1 down); PMID 17849173, 34716784, 26646023, 15231735, 19245654, 29018776, 16613876, 16027121 and 1 more
- MX1: ExTRI2; PMID 32086387
- WDR35: ExTRI2 (4 up, 0 down); PMID 24859235
- P4HB: ExTRI2; PMID 29453360
- PMAIP1: ExTRI2; PMID 20880848
- LPIN1: ExTRI2 (2 up, 0 down); PMID 18656451
- VEGFA: ExTRI2 (16 up, 3 down); PMID 31477130, 16518831, 29626503, 30724446, 23417865, 17651733, 34053208, 18301390 and 9 more
- BMP7: ExTRI2; PMID 37247809
- ACADM: ExTRI2; PMID 35900373
- NTS (neurotensin): ExTRI2; PMID 26528831
- TNNI3: ExTRI2 (2 up, 0 down); PMID 32649901, 22456184
- TFEB: ExTRI2; PMID 32950675, 37144182, 35732814, 37291961
- PECAM1: ExTRI2; PMID 29626503
- GDF15: ExTRI2; PMID 37513338
- NOTCH1: ExTRI2; PMID 22865656
- GAS6: ExTRI2; PMID 18174285
- CPT1B: ExTRI2 (7 up, 2 down); PMID 9845345, 23070090, 24377368, 9781330, 25613909, 31815823, 34149410
- FNDC5: ExTRI2; PMID 33756343
- SHBG: ExTRI2 (3 up, 0 down); PMID 34335746, 24828613
- MUC5B: ExTRI2 (4 up, 0 down); PMID 21619869
- RORA: ExTRI2; PMID 28052040
- AK2: ExTRI2; PMID 23575945
- APLNR: ExTRI2; PMID 33171641
- ADIPOR1: ExTRI2 (3 up, 0 down); PMID 24490657, 30885766
- TRIM63: ExTRI2 (12 up, 1 down); PMID 20581852, 21097394, 26193886, 35998371, 36802005, 25691571, 34304404, 27136709 and 3 more
- GCG: ExTRI2 (4 up, 0 down); PMID 21181396, 17977955, 19357294, 16132951, 36986224
- ATF4 (activating transcription factor 4): ExTRI2; PMID 37664919
- SLC5A1: ExTRI2 (2 up, 0 down); PMID 34252408
- CREBBP: ExTRI2; PMID 31336728
- MAPK8: ExTRI2 (2 up, 0 down); PMID 25041018, 21274754, 32277683, 12208500, 34040433
- ADM: ExTRI2; PMID 17651733
- BCL6: ExTRI2 (4 up, 0 down); PMID 27898346, 23382195
- TH: ExTRI2; PMID 17620104
- DEFB4A: ExTRI2 (2 up, 0 down); PMID 20003937
- TJP2: ExTRI2 (2 up, 0 down); PMID 34689705
- BDNF: ExTRI2 (7 up, 0 down); PMID 29427085, 23906767, 35082359, 30459620, 36191679, 30760033, 34967205
- FOS: ExTRI2; PMID 16380538, 23825033
- CDX2: ExTRI2 (3 up, 0 down); PMID 29193691, 36066018
- NAMPT: ExTRI2 (9 up, 1 down); PMID 37673371, 23918774, 32298659, 35241643, 37809895, 24667915
- CTNS: ExTRI2; PMID 22982317
- CYP2B6: ExTRI2 (5 up, 1 down); PMID 15572372, 20686344
- HIF1A: ExTRI2 (9 up, 5 down); PMID 16518831, 33752282, 37827054, 18258605, 21329651, 27840318, 37720445, 26364514 and 4 more
- CKM: ExTRI2; PMID 30359677
- PPARGC1B: ExTRI2; PMID 35135451
- CYP3A4 (cytochrome P450 family 3 subfamily A member 4): ExTRI2; PMID 24739263
- KDR: ExTRI2; PMID 26364514, 32140960
- IGF1R: ExTRI2; PMID 16052330
- FIS1: ExTRI2; PMID 34929562
- VEGFB: ExTRI2; PMID 32211535
- ELOVL6: ExTRI2; PMID 36313074
- VTCN1: ExTRI2; PMID 35278461
- HSP90AA1: ExTRI2; PMID 29559312
- COX4I1 (cytochrome c oxidase subunit 4I1): ExTRI2; PMID 28675237
- PPP2R5B: ExTRI2; PMID 31489750
- ACOX1: ExTRI2 (2 up, 0 down); PMID 35847050, 25516653
- TRIP6: ExTRI2; PMID 16624523
- OAS2 (2'-5'-oligoadenylate synthetase 2): ExTRI2; PMID 32086387
- OPA1: ExTRI2 (3 up, 1 down); PMID 27792760, 37253410, 32934760, 34177570
- DYSF: ExTRI2; PMID 32087766
- BECN1: ExTRI2 (16 up, 5 down); PMID 29079139, 35278160, 22170404, 29019932, 30775803, 24965408, 26847932, 37170799 and 17 more
- DDAH1: ExTRI2 (2 up, 0 down); PMID 33128921
- NOS1 (nitric oxide synthase 1): ExTRI2 (2 up, 0 down); PMID 30629946, 29273902, 26174015
- SOD2 (superoxide dismutase 2): ExTRI2 (21 up, 2 down); PMID 25766656, 24700636, 37629008, 25445048, 25575725, 24072697, 21750018, 26443543 and 10 more
- PTK2B: ExTRI2 (2 up, 1 down); PMID 16489105, 20570724
- FADS2: ExTRI2; PMID 37224334
- TNNT2: ExTRI2 (2 up, 0 down); PMID 32649901
- AKT1: ExTRI2 (16 up, 12 down); PMID 28450808, 30413706, 26065336, 31768814, 18089792, 18838626, 19038867, 33919975 and 23 more
- INSR: ExTRI2; PMID 16052330
- PYY (peptide YY): ExTRI2 (2 up, 0 down); PMID 30759215
- RPTOR: ExTRI2; PMID 24338509, 32024002, 34716784, 34281836, 37702499, 19245654, 22343549
- NCOA2: ExTRI2; PMID 21195347
- PRODH: ExTRI2 (2 up, 0 down); PMID 31559416, 35733940
- SLC7A11: ExTRI2; PMID 32322334
- TP53: ExTRI2 (25 up, 4 down); PMID 29286156, 24338509, 21431325, 26287402, 36246395, 30511343, 31769476, 36077459 and 17 more
- PTPN1 (protein tyrosine phosphatase non-receptor type 1): ExTRI2; PMID 22308162
- DDIT4: ExTRI2; PMID 21715037
- SPP1: ExTRI2; PMID 31966708
- GSK3A: ExTRI2; PMID 16873531
- ARNT (aryl hydrocarbon receptor nuclear translocator): ExTRI2; PMID 37052810
- MMP14: ExTRI2; PMID 15354411
- CEBPD: ExTRI2; PMID 28099155
- PDCD1: ExTRI2; PMID 29665726
- PLK2 (polo like kinase 2): ExTRI2; PMID 23266469
- PFKFB2: ExTRI2 (5 up, 0 down); PMID 11069105, 33492659
- KLF2: ExTRI2 (7 up, 1 down); PMID 26443543, 28978525, 23667185, 34363795, 19696400, 31182601
- IGF1: ExTRI2 (2 up, 0 down); PMID 23152492, 30545741
- CD40LG: ExTRI2; PMID 34668232
- TFAM: ExTRI2 (2 up, 0 down); PMID 20438809, 31026089
- CYCS: ExTRI2; PMID 21672517
- RAF1: ExTRI2; PMID 22338010
- ALKBH5: ExTRI2; PMID 37325047
- SMAD5: ExTRI2; PMID 31966708
- SOD1: ExTRI2; PMID 34943113
- LIPE: ExTRI2 (5 up, 7 down); PMID 15231718, 37935315, 19050316, 7926017, 16188906, 28472298, 36678138, 15308678 and 6 more
- CDKN1B: ExTRI2 (6 up, 2 down); PMID 28918029, 21980125, 27258250, 24568477
- CDK16 (cyclin dependent kinase 16): ExTRI2; PMID 32401167
- CAMKK2: ExTRI2; PMID 27141100, 31146414, 20498500
- ULK1: ExTRI2 (10 up, 4 down); PMID 29079139, 37339275, 24732703, 21205641, 32980459, 32211535, 32509185, 30383439 and 14 more
- CXCL8: ExTRI2 (8 up, 3 down); PMID 25503516, 21376115, 18606210, 26407807, 24486342, 28183804, 29413962
- HAT1: ExTRI2; PMID 28143904
- USP10: ExTRI2; PMID 26876938
- NRF1: ExTRI2 (3 up, 0 down); PMID 20438809, 11701451, 30223807
- CD55: ExTRI2; PMID 24047401
- ADIPOQ: ExTRI2 (8 up, 1 down); PMID 25328285, 22730200, 35651050, 34939388, 20693347, 23307774, 25108154, 23867317 and 2 more
- FTH1: ExTRI2 (2 up, 0 down); PMID 23829535, 24047401
- BCL2L10: ExTRI2; PMID 28259820
- SRC: ExTRI2; PMID 37629008
- STC2: ExTRI2; PMID 37082998
- SIRT3: ExTRI2 (10 up, 0 down); PMID 35430482, 27063143, 37150741, 26118716, 35863470, 30420619, 30104959, 36297336 and 1 more
- SNCA: ExTRI2; PMID 35933473
- PPARA: ExTRI2 (23 up, 8 down); PMID 16595700, 15312046, 22885103, 25923694, 20101096, 31387185, 20923527, 21530483 and 21 more
- CYP17A1: ExTRI2; PMID 32298659
- MAP1LC3B: ExTRI2 (2 up, 0 down); PMID 31068315, 32393385
- CAB39: ExTRI2 (2 up, 0 down); PMID 23705032, 33505470
- MAP3K7: ExTRI2; PMID 31678999, 30111748
- SESN2 (sestrin 2): ExTRI2 (6 up, 1 down); PMID 30048751, 28895643, 34867324, 24535669, 27150150, 36841824, 33512470, 30450765
- TERT: ExTRI2; PMID 36130485
- PGM1: ExTRI2 (3 up, 0 down); PMID 32171858
- GCLM: ExTRI2; PMID 29438738, 33065254
- MLYCD (malonyl-CoA decarboxylase): ExTRI2 (7 up, 0 down); PMID 12065578, 11716464, 15206948, 10854420, 12864749
- MYO1C: ExTRI2; PMID 32211535
- ESRRA: ExTRI2 (2 up, 0 down); PMID 21825219, 37079666
- CDKN1A: ExTRI2 (15 up, 4 down); PMID 28918029, 29963200, 28230855, 20880848, 36861250, 30511343, 33627946, 35890094 and 4 more
- PLD1: ExTRI2 (3 up, 0 down); PMID 20231899
- PIK3CD: ExTRI2; PMID 32211535
- SLC16A1: ExTRI2 (5 up, 1 down); PMID 23886299, 24853433, 17909267
- CPT2 (carnitine palmitoyltransferase 2): ExTRI2; PMID 25454462
- TFAP2A: ExTRI2 (2 up, 0 down); PMID 23686584, 28179583
- CCNY: ExTRI2; PMID 32401167
- TET2: ExTRI2; PMID 35480097, 30022161, 36806702
- SLC6A19: ExTRI2; PMID 29453360
- CEMIP: ExTRI2 (3 up, 0 down); PMID 29505302
- CS: ExTRI2; PMID 23070090
- CEBPB: ExTRI2 (4 up, 0 down); PMID 21596890, 27856330, 21069809, 29563610
- OCLN: ExTRI2; PMID 37269551, 37218365
- AK1 (adenylate kinase 1): ExTRI2; PMID 23575945
- FOXP3: ExTRI2; PMID 38053992, 32798974
- CPT1A: ExTRI2 (8 up, 1 down); PMID 37959676, 32916992, 21672517, 35847050, 37722058, 24338821, 22292039, 34087283 and 4 more
- HMOX1: ExTRI2 (14 up, 1 down); PMID 29346025, 23906616, 26873583, 38041787, 25575725, 34926469, 28363490, 21635873 and 9 more
- FGF21: ExTRI2 (3 up, 0 down); PMID 23118742, 31413360, 32037512
- CDKN2B-AS1: ExTRI2; PMID 33411680
- NR4A3: ExTRI2 (2 up, 0 down); PMID 19359610
- ACOT2: ExTRI2; PMID 25516653
- PDK1: ExTRI2; PMID 37629008, 24925061
- BCL2: ExTRI2 (8 up, 11 down); PMID 33752282, 23228943, 26373689, 23712032, 22530672, 18086876, 36012522, 31353965 and 12 more
- BBC3: ExTRI2 (3 up, 0 down); PMID 28803777, 32406610, 35890094
- LDLR: ExTRI2 (3 up, 0 down); PMID 31387185, 29262615, 25196457
- CIDEC: ExTRI2; PMID 35682666
- CMKLR1 (chemerin chemokine-like receptor 1): ExTRI2; PMID 34450172
- MAPK1: ExTRI2 (4 up, 2 down); PMID 19093868, 20018878, 20231899, 26935541, 26065336, 18098312, 17669398, 21596890
- FBXO32: ExTRI2 (5 up, 1 down); PMID 36802005, 34304404, 35502572, 27136709, 29364488, 29364489, 25300705
- MMP8: ExTRI2; PMID 25996154
- PRKDC: ExTRI2; PMID 37629008, 31983282
- NTRK2: ExTRI2; PMID 36191679
- COL11A2: ExTRI2; PMID 35890094
- SLC27A4: ExTRI2; PMID 28472298
- KLK3: ExTRI2; PMID 37958994
- BAK1: ExTRI2; PMID 23589839
- NFKBIA: ExTRI2; PMID 23942093
- MYL2: ExTRI2; PMID 36835364
- GABPA: ExTRI2; PMID 26239887
- MITF: ExTRI2 (2 up, 0 down); PMID 29485733
- BMF: ExTRI2 (3 up, 0 down); PMID 20841353
- GHRL: ExTRI2 (3 up, 3 down); PMID 31863340, 23000094, 32034602, 23066988
- ACTA2: ExTRI2; PMID 36518054

Repressed targets (287):
- EDN1 (endothelin 1): ExTRI2 (1 up, 5 down); PMID 15838342, 27122056, 24656927, 34059748
- EIF4E: GOA
- ACTA1: ExTRI2 (1 up, 1 down); PMID 27239214, 21567395
- RBMS3: ExTRI2; PMID 26528939
- RPS6: ExTRI2; PMID 27379837, 32323755
- JUN: ExTRI2; PMID 32209321
- MMP13: ExTRI2; PMID 29413962
- SLC16A4: ExTRI2; PMID 32086387
- PCK2: ExTRI2 (2 up, 4 down); PMID 22585831, 19720831, 29434820, 19440859, 24755741, 23123463, 33423221
- PLIN1 (perilipin 1): ExTRI2 (1 up, 2 down); PMID 35682666, 25325265
- FN1: ExTRI2 (0 up, 5 down); PMID 23816887, 18250161, 26661649, 24556697
- STAT3 (signal transducer and activator of transcription 3): ExTRI2 (4 up, 4 down); PMID 27923278, 31337349, 26935541, 23707791, 26276392, 21376115, 32190173
- PTPN11: ExTRI2; PMID 23707791
- NOX1: ExTRI2; PMID 23000094
- APP: ExTRI2 (0 up, 2 down); PMID 20659426, 25976650
- E2F1: ExTRI2 (1 up, 1 down); PMID 23004677, 24398673
- AVP: ExTRI2 (0 up, 2 down); PMID 19523167
- POLI: ExTRI2; PMID 27734913
- SREBF2: ExTRI2 (0 up, 2 down); PMID 25933205, 17131385, 37312672, 29950080
- IGF2: ExTRI2; PMID 26299309
- GJA5: ExTRI2; PMID 37810573, 31638216, 33676887
- NR1H4: ExTRI2 (1 up, 3 down); PMID 27702592, 24531544, 27743861
- PRKCZ: ExTRI2 (1 up, 1 down); PMID 19380482, 27911275
- OGT: ExTRI2; PMID 37639774
- ACACB: ExTRI2 (1 up, 1 down); PMID 19900410, 26822091, 22660331, 19523921, 19273578, 10393092, 16483872
- PHLPP2: ExTRI2; PMID 29339542
- KHDRBS1: ExTRI2 (4 up, 6 down); PMID 30775803, 36078054, 29085598, 29113791, 31423743, 32305408, 32470352, 35114278 and 6 more
- RAC1: ExTRI2; PMID 27138844
- MIR519D: ExTRI2 (0 up, 2 down); PMID 25404641
- DUOX2: ExTRI2 (0 up, 2 down); PMID 26202455, 27217019
- PDK4: ExTRI2 (1 up, 4 down); PMID 20739620, 37340443, 26359931, 24457597
- PDE3B: ExTRI2; PMID 35030973
- CYP2C9: ExTRI2 (1 up, 1 down); PMID 18787075
- NPC1L1: ExTRI2; PMID 38103317
- CCND2: ExTRI2 (1 up, 1 down); PMID 18927218, 22454147
- NFATC3: ExTRI2 (0 up, 2 down); PMID 31571030

Regulator: PRKAA2 (protein kinase AMP-activated catalytic subunit alpha 2)
